Ortholog: Ras-related protein Rab-5C
KEGG ortholog K07889
Symbol: RAB5C

Pathways:
* Ras signaling pathway (map04014)
* Mitophagy - animal (map04137)
* Endocytosis (map04144)
* Phagosome (map04145)
* Efferocytosis (map04148)
* Vasopressin-regulated water reabsorption (map04962)
* Salmonella infection (map05132)
* Amoebiasis (map05146)
* Tuberculosis (map05152)

Functional classification:
* KEGG Orthology (KO) > Brite Hierarchies > Protein families: genetic information processing > Membrane trafficking
* KEGG Orthology (KO) > Brite Hierarchies > Protein families: signaling and cellular processes > Exosome
* KEGG Orthology (KO) > Brite Hierarchies > Protein families: signaling and cellular processes > GTP-binding proteins
* Membrane trafficking > Endocytosis > Rab GTPases and associated proteins > Rab GTPases
* Membrane trafficking > Endosome - Lysosome transport > Rab GTPases and associated proteins > Rab GTPases
* Exosome > Exosomal proteins > Exosomal proteins of haemopoietic cells  (B-cell, T-cell, DC-cell, reticulocyte, and mast cell)
* Exosome > Exosomal proteins > Exosomal proteins of other body fluids (saliva and urine)
* Exosome > Exosomal proteins > Exosomal proteins of colorectal cancer cells
* Exosome > Exosomal proteins > Exosomal proteins of bladder cancer cells
* GTP-binding proteins > Small (monomeric) G-proteins > Rab Family > Rab5/17/22/31 [OT]

Genes in model organisms:
* Homo sapiens (human): RAB5C
* Mus musculus (house mouse): Rab5c
* Rattus norvegicus (rat): Rab5c
* Danio rerio (zebrafish): rab5c
* Schizosaccharomyces pombe (fission yeast): ypt5

References:
* Han HJ et al. Isolation and mapping of a human gene (RABL) encoding a small GTP-binding protein homologous to the Ras-related RAB gene. Cytogenet Cell Genet 73:137-9 (1996) PMID:8646882
* Miller CM et al. Endosomal Escape of Antisense Oligonucleotides Internalized by Stabilin Receptors Is Regulated by Rab5C and EEA1 During Endosomal Maturation. Nucleic Acid Ther 28:86-96 (2018) doi:10.1089/nat.2017.0694
